TCA Cycle Replenishing Pathways in Photosynthetic Purple Non-Sulfur Bacteria Growing with Acetate
TCA Cycle Replenishing Pathways in Photosynthetic Purple Non-Sulfur Bacteria Growing with Acetate. Ekaterina Petushkova, et al. Life (Basel). 2021 Jul;11(7):711. PMC8307300, F3

Ethylmalonyl-CoA pathway. (A) Methylotrophs []. (B) Rba sphaeroides []. KEGG Pathway database: 1—acetyl-CoA C-acetyltransferase; 2—acetoacetyl-CoA reductase; 3—3-hydroxybutyryl-CoA dehydratase; 4—crotonyl-CoA carboxylase/reductase; 4a—trans-2-enoyl-CoA reductase (NAD+); 4b—no date; 5—methylmalonyl-CoA/ethylmalonyl-CoA epimerase; 6—ethylmalonyl-CoA mutase; 7—(2S)-methylsuccinyl-CoA dehydrogenase; 8—2-methylfumaryl-CoA hydratase; 9—malyl-CoA/(S)-citramalyl-CoA lyase; 10—propionyl-CoA carboxylase; 11—methylmalonyl-CoA/ethylmalonyl-CoA epimerase; 12—methylmalonyl-CoA mutase; 12a—malate synthase; 13—malyl-CoA/(S)-citramalyl-CoA lyase; 14—(3S)-malyl-CoA thioesterase.
